Pathway figure: Presumed mechanism by which inulin alleviated glucose and lipid metabolism disorders in ob/ob miceThe inulin-supplemented diet promotes the proliferation of Prevotellaceae UCG 001 in the gut of ob/ob mice
Paper: Inulin Can Alleviate Metabolism Disorders in ob/ob Mice by Partially Restoring Leptin-related Pathways Mediated by Gut Microbiota. Xiaofeng Song, et al. Genomics Proteomics Bioinformatics. 2019 Feb;17(1):64-75. PMC6520907, F5

Caption: Presumed mechanism by which inulin alleviated glucose and lipid metabolism disorders in ob/ob miceThe inulin-supplemented diet promotes the proliferation of Prevotellaceae UCG 001 in the gut of ob/ob mice. This strain degrades inulin to produce SCFAs, which recognized GPR41/43 on the surface of intestinal epithelial cells, and lead to activation of the AMPK signaling pathway. Finally, this signal leads to changes in downstream metabolic functions. SCFAs, short-chain fatty acids; GPR41/43, G protein-coupled receptors 41/43; AMPK, adenosine monophosphate (AMP)-activated protein kinase; TC, total cholesterol; HDL-C, high-density lipoprotein cholesterol; AUC, area under the curve; IPGTT, intraperitoneal glucose tolerance test.
